MNXR151353: N-acetylmuramate 6-phosphate hydrolase

Reaction: N-acetyl-beta-D-glucosamine 6-phosphate (MNXM1364174) + (R)-lactate (MNXM1371362) + H(+) (MNXM1) = N-acetylmuramate 6-phosphate (MNXM729216) + H2O (WATER)
Mass and charge balanced.
EC numbers: 4.2.1.126 (N-acetylmuramic acid 6-phosphate etherase)

The same reaction in each source database:
- BiGG ACM6PH (N-acetylmuramate 6-phosphate hydrolase): N-Acetyl-D-glucosamine 6-phosphate + D-Lactate = N-acetylmuramate 6-phosphate + H2O H2O
